Candidate Homo sapiens genes, from OCR of the figure and alias matching: NFKB1, CXCL8, NFKBIA

Caption: TIMP-2 expression and NF-κB activity. The effects of TIMP-2 on the NF-κB pathway include the decreased basal level of IκBα, increased phosphorylation of IκBα and NF-κB, increased transcriptional NF-κB activity, and elevated IL-8 levels in the TIMP-2-overexpressed cells.
Paper: Matrix Metalloproteinases and Tissue Inhibitor of Metalloproteinases Are Essential for the Inflammatory Response in Cancer Cells. Jun Sun. J Signal Transduct. 2010;2010:985132. PMC2997758, Figure 1
Pathway figure: TIMP-2 expression and NFKB activity
